Pathway figure: Indole-3-Acetaldoxime Is the Metabolic Branch Point between Indole Glucosinolates and IAA Biosynthesis.In rnt1-1, the pathway into indole glucosinolates through CYP83B1 is blocked, which leads to accumulation of IAA and plants with high IAA phenotype
Paper: CYP83B1, a Cytochrome P450 at the Metabolic Branch Point in Auxin and Indole Glucosinolate Biosynthesis in Arabidopsis. Søren Bak, et al. Plant Cell. 2001 Jan;13(1):101-112. PMC102201, F8

Caption: Indole-3-Acetaldoxime Is the Metabolic Branch Point between Indole Glucosinolates and IAA Biosynthesis.In rnt1-1, the pathway into indole glucosinolates through CYP83B1 is blocked, which leads to accumulation of IAA and plants with high IAA phenotype. Conversely, in CYP83B1 overexpression lines, additional indole-3-acetaldoxime is channeled into indole glucosinolate biosynthesis, which leads to plants with a low IAA phenotype and increased indole glucosinolate levels.
